SLCO2A1 (solute carrier organic anion transporter family, member 2A1)
Signalling relations curated in SPIKE. Organism: Homo sapiens.

- Interacts with: GRB2 [PMID 17474147]